MNXR132812: adenosylmethionine--8-amino-7-oxononanoate transaminase

Reaction: S-adenosyl 3-(methylsulfanyl)propylamine (MNXM1103325) + (8S)-8-amino-7-oxononanoate (MNXM726864) = (7R,8S)-7,8-diammoniononanoate (MNXM1140) + S-Adenosyl-3-methylthiopropanal (MNXM169052)
Not balanced or not checked.
EC numbers: 2.6.1.62 (adenosylmethionine--8-amino-7-oxononanoate transaminase)

The same reaction in each source database:
- SABIO-RK 6606: 8-Amino-7-oxononanoate + S-Adenosylmethioninamine = 7,8-Diaminononanoate + S-Adenosyl-3-methylthiopropanal
